Organism: quail
Source: PhosphoSitePlus regulatory sites

Modified sites with a known effect (3):
- T57 phosphorylation: LSSTPLStPCSSVPS | process: cell differentiation, altered; transcription, altered | PMID 15963504
- T113 phosphorylation: NPEALNLtPEDAVEA | domain Maf_N | process: cell differentiation, altered; transcription, altered | PMID 15963504
- S272 phosphorylation: RGFPRETsPPAAPKT | process: cell differentiation, altered; transcription, altered | PMID 15963504

Protein: MAFA
Protein type: DNA-binding; Oncoprotein; Transcription factor; Tumor suppressor
UniProt: O57342
